Ankrah2021 - Genome scale metabolic model of Drosophila gut microbe Acetobacter pomorum (BioModels MODEL2002040003): Vitamin B3 (niacin) biosynthesis
Organism: Acetobacter pomorum
12 reactions and 10 genes.

reaction | equation | compartment | EC | gene rule | PMID
L-aspartate oxidase | L-Aspartate + O2 → Hydrogen peroxide + H+ + Iminoaspartate | cytoplasm | 1.4.3.16 | ApDm4_1854 | -
Quinolinate synthase | Dihydroxyacetone phosphate + Iminoaspartate → 2 H2O + Phosphate + Quinolinate | cytoplasm | 2.5.1.72 | ApDm4_0190 | -
Nicotinate-nucleotide diphosphorylase (carboxylating) | 2 H+ + 5-Phospho-alpha-D-ribose 1-diphosphate + Quinolinate → CO2 + Nicotinate D-ribonucleotide + Diphosphate | cytoplasm | 2.4.2.19 | ApDm4_0189 | -
Nicotinate-nucleotide adenylyltransferase | ATP + H+ + Nicotinate D-ribonucleotide ⇌ Deamino-NAD+ + Diphosphate | cytoplasm | 2.7.7.18 | ApDm4_1558 | -
NAD synthase (nh3) | ATP + Deamino-NAD+ + Ammonium → AMP + H+ + NAD+ + Diphosphate | cytoplasm | 6.3.1.5 | ApDm4_1927 | -
L-aspartate oxidase | L-Aspartate + Fumarate → H+ + Iminoaspartate + Succinate | cytoplasm | 1.5.99 | ApDm4_1854 | -
NAD kinase | ATP + NAD+ → ADP + H+ + NADP+ | cytoplasm | 2.7.1.23 | ApDm4_1036 | -
NAD diphosphatase | H2O + NAD+ → AMP + 2 H+ + Nicotinamide D-ribonucleotide | cytoplasm | 3.6.1.9 | ApDm4_0487 | -
Nicotinamide-nucleotide adenylyltransferase | ATP + H+ + Nicotinamide D-ribonucleotide → NAD+ + Diphosphate | cytoplasm | 2.7.7.18 | ApDm4_1558 | -
Nicotinamidase | H2O + Nicotinamide → Nicotinate + Ammonium | cytoplasm | 3.5.1.19 | ApDm4_1096 | -
Nicotinic acid mononucleotide pyrophosphorylase | ATP + H2O + Nicotinate + 5-Phospho-alpha-D-ribose 1-diphosphate → ADP + Nicotinate D-ribonucleotide + Phosphate + Diphosphate | cytoplasm | 6.3.4.21 | ApDm4_1099 | -
NMNPH | ATP + N-Ribosylnicotinamide → ADP + H+ + Nicotinamide D-ribonucleotide | cytoplasm | 2.7.1.22 | ApDm4_2578 | -

Genes: ApDm4_1854, ApDm4_0190, ApDm4_0189, ApDm4_1099, ApDm4_1558, ApDm4_1927, ApDm4_1036, ApDm4_0487, ApDm4_1096, ApDm4_2578